AMPK regulates histone O-GlcNAcylation and ADP-ribosylation
AMPK: An Epigenetic Landscape Modulator. Brendan Gongol, et al. Int J Mol Sci. 2018 Oct;19(10):3238. PMC6214086, F5

AMPK regulates histone O-GlcNAcylation and ADP-ribosylation. (A) O-GlcNAc transferase adds O-GlcNAc to a serine or threonine to produce O-GlcNAcylation. Nutrient and stress sensor stimulates hexosamine biosynthetic pathway (HBP) to create UDP-GlcNAc, which is a donor substrate for O-GlcNAcylation. Histone O-GlcNAcylation regulates acetylation, methylation, and phosphorylation; (B) AMPK phosphorylates O-GlcNAc transferase and inhibits O-GlcNAcylation to increase transcription. OGA: O-GlcNAcase; OGT: O-GlcNAc transferase.

Possible Homo sapiens genes, matched automatically to the figure's text: PRKAG3, PRKAB2, PRKAB1, PRKAG2, PRKAG1, OGT, PRKAA1, PRKAA2
